Automatic matches of the figure's words to Homo sapiens gene names (unchecked): ATF6, EIF2A, XBP1, BDNF

Caption: Involvement of unfolded protein response (UPR) in neuropsychiatric disorders. UPR is a major pathway in protein quality control in cells including neurons and is characterized by signaling cascades in the ER, mediated by the protein sensors, PERK, IRE1α, and activating transcription factor 6 (ATF6). Activation of PERK by autophosphorylation leads to phosphorylation of eukaryotic initiation factor 2 α (eIF2α), reducing the synthesis of critical synaptic proteins in neurons that affects memory processes and synaptic plasticity associated with intellectual disability, cognition, and addiction (Trinh et al., ; Placzek et al., ). PERK/eIF2α has also been linked to the pathophysiology of autism spectrum disorder (ASD) and mutant Neuroligin3 induced UPR and to anxiety-like behavior and GABAergic neuron damage in the amygdala (Ulbrich et al., ; Trobiani et al., ). IRE1α upon activation dimerizes and auto-phosphorylates which activates its kinase and RNase domain. The RNase domain further performs the unconventional splicing of XBP1 mRNA, resulting in spliced XBP1 mRNA that translates into a potent transcription factor, XBP1s (Uemura et al., ). XBP1 polymorphism in its promoter region has been associated with, Schizophrenia (SCZ), bipolar disorder (BD), and depression (Kakiuchi et al., ; Watanabe et al., ; Grunebaum et al., ). XBP1s also upregulates brain-derived neurotrophic factor (BDNF) that is a major factor involved in synaptic plasticity in health and disease. Activation of Protein kinase A (PKA) via cyclic AMP by different agents in the brain can in turn influence IRE1α (Saito et al., ). Inhibition of IRE1α ameliorated the social behavior deficits, a commonly observed trait in some neuropsychiatric disorders (Crider et al., ). Upon UPR induction, ATF6 is translocated to the Golgi apparatus for further processing by Site-1 and Site-2 proteases (S1P and S2P, respectively), leading to the release of amino-terminal fragment ATF6f with transcription factor functions. The expression of a mutant CASPR2 associated with ASD was shown to increase ATF6 (Falivelli et al., ; Canali et al., ). The precise role of ATF6 signaling in neuropsychiatric disorders warrants further investigations.
Paper: The Unfolded Protein Response and Autophagy as Drug Targets in Neuropsychiatric Disorders. Vignesh Srinivasan, et al. Front Cell Neurosci. 2020;14:554548. PMC7550790, F1
Pathway figure: Involvement of unfolded protein response (UPR) in neuropsychiatric disorders
